EC 2.8.2.1: aryl sulfotransferase (BRENDA) (part 7 of 10)
Names used in Homo sapiens: H-PST (i.e. hippocampal phenol sulfotransferase) [Hwang 1997]; SULT [Dajani 1998, Dajani 1999a, Dajani 1999b, Suiko 2000, Harris 2000, Dubin 2001, Li 2001, Tabrett 2003, Duffel 2001, Najmanovich 2007, Allali-Hassani 2007, James 2008]; ST [Honma 2001, Duffel 2001]; SULT1A3 [Lu 2005, Nakano 2004, Barnett 2004, Ebmeier 2004, Nishimuta 2005, Davies 2004, Yasuda 2007a, Riches 2007, Itaeaho 2007, Nishimuta 2007, Yasuda 2007b, Bian 2007, Allali-Hassani 2007, Wang 2006b, Yasuda 2007c, James 2008, Saruwatari 2008, Lu 2010, Yoshinari 2011, Bairam 2018, Yamamoto 2016, Idris 2020, Shimohira 2017, Jia 2016]; P-PST [Chen 2004]; SULT1A1 [Nakano 2004, Barnett 2004, Novakova 2004, Ebmeier 2004, Nishimuta 2005, Davies 2004, Riches 2007, Nishimuta 2007, Meng 2006, Wang 2006a, King 2006, Ung 2007, Furimsky 2008, Ohtake 2006, Hempel 2007, Meinl 2006, Nagar 2006, Nowell 2006, Allali-Hassani 2007, Wang 2006b, Yasuda 2007c, Murias 2008, James 2008, Saruwatari 2008, Yeo 2010]; SULT1A1 [Rohn 2012, Berger 2011, Wang 2016, Chevereau 2017, Idris 2020, Jia 2016]; SULT1E1 [Nakano 2004, James 2008]; SULT2A1 [Nakano 2004, James 2008]; PST-P [Yeh 2004]; sulfotransferase 1A1 [Barnett 2004, Nagar 2006, Murias 2008, Rohn 2012, Berger 2011]; sulfotransferase 1A3 [Barnett 2004, Bian 2007]; phenol sulfotransferase 1A1 [Ebmeier 2004, Wang 2006a]; phenol sulfotransferase 1A3 [Ebmeier 2004]; SULT1B1 [Riches 2007, Wang 2006a, Allali-Hassani 2007, Tibbs 2016]; phenol sulfotransferase [King 2006, Ohtake 2006]; SULT1A1*2 [Furimsky 2008, Prusakiewicz 2007]; SULT1A2 [Furimsky 2008, Allali-Hassani 2007, Yasuda 2007c, Jia 2016]; sulphotransferase [Meinl 2006]; cytosolic sulfotransferase [Yasuda 2007b, Allali-Hassani 2007, Yasuda 2007c, Senggunprai 2009]; SULT1C1 [Allali-Hassani 2007]; SULT1C2 [Allali-Hassani 2007]; SULT1C3 [Allali-Hassani 2007]; SULT4A1 [Allali-Hassani 2007, Yasuda 2007c]; neuronal SULT [Yasuda 2007c]; SULT1B2 [Yasuda 2007c]; SULT1C*2 [Yasuda 2007c]; SULT1A1 (isoform) [Senggunprai 2009, Yu 2010]; SULT1A3 (isoform) [Senggunprai 2009, Zhang 2016]; PAPS-sulfotransferase [James 2008]; sulfotransferase [Saruwatari 2008]; phenol sulfotransferase 1 [Yeo 2010]; M-PST [Lu 2010]; monoamine-form phenol sulfotransferase [Lu 2010]; dopamine sulfotransferase [Yoshinari 2011]; sulfotransferase 1A1 (isoform) [Yu 2010]; SULT1C4 [Shimohira 2017, Jia 2016]

Protein in Rattus norvegicus: studied in [Sekura 1981, Sekura 1979, Seah 1994, Rao 1991, Baranczyk-Kuzma 1981, Pennings 1976, Foldes 1973, Lin 2000, Sohlenius-Sternbeck 2004, Dammanahalli 2012, Ro 2014, Purchartova 2015, Asai 2019]; Sult1b1 (P52847) [Sakakibara 1995]; alpha- and beta-enzyme form [Yang 1996, Yang 1998]; aryl sulfotransferase IV [Marshall 2000]; Sprague-Dawley rats; ST1A1 [Honma 2001]; Sult1c1 (P50237), Sult1b1 (P52847), Sult1c2 (Q9WUW8), Sult1c2a (Q9WUW9) (male rats; AST IV; aryl sulfotransferase IV; ST1A1; Sult1c1 (P50237): ST1C1; Sult1b1 (P52847): ST1B1; Sult1c2 (Q9WUW8): SULT1C2 or ST1C6; Sult1c2a (Q9WUW9): SULT1C2A or ST1C7) [Duffel 2001]; Sult1a1 (P17988) (male and female August-Copenhagen Irish, ACI, rats) [Stakhiv 2006]; Sult1a1 (P17988) [Purchartova 2013]
Reaction and mechanism in Rattus norvegicus: 3'-phosphoadenylyl sulfate + a phenol = adenosine 3',5'-bisphosphate + an aryl sulfate (the overall physiological reaction is a transfer of the sulfate group between 2-naphthol and 4-nitrophenol with the intermediate formation of 3'-phosphoadenylyl sulfate) [Yang 1998]; 3'-phosphoadenylyl sulfate + a phenol = adenosine 3',5'-bisphosphate + an aryl sulfate (ping-pong mechanism) [Marshall 2000]; 3'-phosphoadenylyl sulfate + a phenol = adenosine 3',5'-bisphosphate + an aryl sulfate (aryl sulfotransferase IV: Cys66 acts as a redox switch, but is not directly involved in the cataytic mechanism) [Marshall 2000, Duffel 2001]; 3'-phosphoadenylyl sulfate + a phenol = adenosine 3',5'-bisphosphate + an aryl sulfate (mechanism) [Duffel 2001]
Natural substrates and products in Rattus norvegicus: 3'-phosphoadenylylsulfate + 3-hydroxyindole -> adenosine 3',5'-bisphosphate + 3-indoxyl sulfate (in vivo function may include the production of the normal tryptophan metabolite indican) [Sekura 1979]; 3'-phosphoadenylylsulfate + a phenol -> adenosine 3',5'-bisphosphate + an aryl sulfate (enzyme may be considered as detoxification enzyme which catalyzes the conjugation of xenobiotics containing a phenol group or of phenolic compounds generated by endogenous oxidation) [Sekura 1979]; 3'-phosphoadenylylsulfate + a phenol -> adenosine 3',5'-bisphosphate + an aryl sulfate [Duffel 2001]; estradiol exhibits neuroprotective action in the brain e.g. by activity of SULT1A1 and other phase II antioxidant enzymes, regulation mechanisms, overview [Stakhiv 2006]; 3'-phosphoadenylyl sulfate + silybin B -> adenosine 3',5'-bisphosphate + silybin B 20-O-sulfate [Purchartova 2013]; 3'-phosphoadenylyl sulfate + a phenol -> adenosine 3',5'-bisphosphate + an aryl sulfate [Purchartova 2015]
Substrates and products in Rattus norvegicus: 3'-phosphoadenylyl sulfate + a phenol -> adenosine 3',5'-bisphosphate + an aryl sulfate [Sekura 1981, Sekura 1979, Seah 1994, Rao 1991, Baranczyk-Kuzma 1981, Pennings 1976, Foldes 1973, Sakakibara 1995, Yang 1998, Marshall 2000, Lin 2000, Honma 2001]; 3'-phosphoadenylylsulfate + 2-naphthol -> adenosine 3',5'-bisphosphate + 2-naphthyl sulfate [Sekura 1981, Sekura 1979]; 3'-phosphoadenylylsulfate + 4-chlorophenol -> adenosine 3',5'-bisphosphate + 4-chlorophenyl sulfate [Sekura 1981, Sekura 1979]; 3'-phosphoadenylylsulfate + 4-methoxyphenol -> adenosine 3',5'-bisphosphate + 4-methoxyphenyl sulfate [Sekura 1981, Sekura 1979]; 3'-phosphoadenylylsulfate + phenol -> adenosine 3',5'-bisphosphate + phenyl sulfate [Sekura 1981, Sekura 1979, Foldes 1973]; activity with various substrates at different pH values [Sekura 1981]; 3'-phosphoadenylyl sulfate + 2,6-dichloro-4-nitrophenol -> adenosine 3',5'-bisphosphate + 2,6-dichloro-4-nitrophenyl sulfate [Sekura 1979]; 3'-phosphoadenylylsulfate + 2-chlorophenol -> adenosine 3',5'-bisphosphate + 2-chlorophenyl sulfate [Sekura 1979]; 3'-phosphoadenylylsulfate + 3-chlorophenol -> adenosine 3',5'-bisphosphate + 3-chlorophenyl sulfate [Sekura 1979]; 3'-phosphoadenylylsulfate + 3-hydroxyindole -> adenosine 3',5'-bisphosphate + 3-indoxyl sulfate [Sekura 1979]; 3'-phosphoadenylylsulfate + 3-methylphenol -> adenosine 3',5'-bisphosphate + 3-methylphenyl sulfate [Sekura 1979]; 3'-phosphoadenylylsulfate + 3-nitrophenol -> adenosine 3',5'-bisphosphate + 3-nitrophenyl sulfate [Sekura 1979]; 3'-phosphoadenylylsulfate + 4-acetamidophenol -> adenosine 3',5'-bisphosphate + 4-acetamidophenyl sulfate [Sekura 1979]; 3'-phosphoadenylylsulfate + 4-methylphenol -> adenosine 3',5'-bisphosphate + 4-methylphenyl sulfate [Sekura 1979]; 3'-phosphoadenylylsulfate + 5-hydroxyindole -> adenosine 3',5'-bisphosphate + 5-indoxyl sulfate [Sekura 1979]; 3'-phosphoadenylylsulfate + 5-hydroxytryptamine -> adenosine 3',5'-bisphosphate + 3-(2-aminoethyl)-5-indoxyl sulfate [Sekura 1979]; 3'-phosphoadenylylsulfate + dopamine -> adenosine 3',5'-bisphosphate + ? [Sekura 1979, Seah 1994, Sakakibara 1995, Duffel 2001]; 3'-phosphoadenylylsulfate + hydroquinone -> adenosine 3',5'-bisphosphate + ? [Sekura 1979]; 3'-phosphoadenylylsulfate + hydroxybiphenyl -> adenosine 3',5'-bisphosphate + ? [Sekura 1979]; 3'-phosphoadenylyl sulfate + 2,6-dichloro-4-nitrophenol -> adenosine 3',5'-bisphosphate + 2,6-dichloro-4-nitrophenyl sulfate (competitive to 4-nitrophenol) [Seah 1994]
Substrates and products in Rattus norvegicus: 3'-phosphoadenylylsulfate + (-)-(1R,2R)-pseudoephedrine -> adenosine 3',5'-bisphosphate + 2-(methylamino)-1-phenylpropyl sulfate (absolute stereospecificity) [Rao 1991]; 3'-phosphoadenylylsulfate + (-)-(1R,2S)-ephedrine -> adenosine 3',5'-bisphosphate + 2-(methylamino)-1-phenylpropyl sulfate (absolute stereospecificity) [Rao 1991]; 3'-phosphoadenylylsulfate + (-)-(S)-2-methyl-1-phenyl-1-propanol -> adenosine 3',5'-bisphosphate + 2-methyl-1-phenylpropyl 1-sulfate (absolute stereospecificity) [Rao 1991]; 3'-phosphoadenylylsulfate + 1,2,3,4-tetrahydro-1-naphthol -> adenosine 3',5'-bisphosphate + 1,2,3,4-tetrahydronaphthyl 1-sulfate (only the (-)-(R)-enantiomer is active as substrate) [Rao 1991]; 3'-phosphoadenylylsulfate + 1-phenylethanol -> adenosine 3',5'-bisphosphate + 1-phenylethyl sulfate ((+)-(R)- and (-)-(S)-) [Rao 1991]; 3'-phosphoadenylylsulfate + catecholamine metabolites -> adenosine 3',5'-bisphosphate + ? (deaminated and (or) O-methylated) [Baranczyk-Kuzma 1981]; 3'-phosphoadenylylsulfate + salicylamide -> adenosine 3',5'-bisphosphate + 2-sulfooxybenzamide [Baranczyk-Kuzma 1981]; 3'-phosphoadenylylsulfate + vanillin -> adenosine 3',5'-bisphosphate + 3-methoxybenzaldehyde 4-sulfate [Baranczyk-Kuzma 1981]; 3'-phosphoadenylylsulfate + 3-methoxy-4-hydroxyphenylethyleneglycol -> adenosine 3',5'-bisphosphate + ? [Pennings 1976]; 3'-phosphoadenylylsulfate + 4-methylumbelliferone -> adenosine 3',5'-bisphosphate + ? [Pennings 1976]; 3'-phosphoadenylylsulfate + 3,4-dihydroxyphenylacetic acid -> adenosine 3',5'-bisphosphate + ? [Foldes 1973]; 3'-phosphoadenylylsulfate + 3,4-dihydroxyphenylglycol -> adenosine 3',5'-bisphosphate + ? [Foldes 1973]; 3'-phosphoadenylylsulfate + 3-methoxy-4-hydroxyphenylglycol -> adenosine 3',5'-bisphosphate + ? [Foldes 1973]; 3'-phosphoadenylylsulfate + dopamine -> adenosine 3',5'-bisphosphate + ? (low activity) [Foldes 1973]; 3'-phosphoadenylylsulfate + homovanillic acid -> adenosine 3',5'-bisphosphate + ? [Foldes 1973]; 3'-phosphoadenylylsulfate + norepinephrine -> adenosine 3',5'-bisphosphate + norepinephrine sulfate [Foldes 1973]; 3'-phosphoadenylylsulfate + vanillylmandelic acid -> adenosine 3',5'-bisphosphate + ? [Foldes 1973]; 3'-phosphoadenylylsulfate + 3,3',5'-triiodo-L-thyronine -> adenosine 3',5'-bisphosphate + ? (low activity) [Sakakibara 1995]; 3'-phosphoadenylylsulfate + 3,3',5-triiodo-D-thyronine -> adenosine 3',5'-bisphosphate + ? [Sakakibara 1995, Duffel 2001]; 3'-phosphoadenylylsulfate + 3,3',5-triiodo-L-thyronine -> adenosine 3',5'-bisphosphate + ? [Sakakibara 1995, Duffel 2001]
Substrates and products in Rattus norvegicus: 3'-phosphoadenylylsulfate + 3,5-diiodo-L-thyronine -> adenosine 3',5'-bisphosphate + ? (low activity) [Sakakibara 1995]; 3'-phosphoadenylylsulfate + 4-nitrophenol -> adenosine 3',5'-bisphosphate + 4-nitrophenyl sulfate [Sakakibara 1995, Duffel 2001]; 3'-phosphoadenylylsulfate + D-3,4-dihydroxyphenylalanine -> adenosine 3',5'-bisphosphate + ? [Sakakibara 1995, Duffel 2001]; 3'-phosphoadenylylsulfate + DL-tyrosine -> adenosine 3',5'-bisphosphate + DL-tyrosyl sulfate [Sakakibara 1995, Duffel 2001]; 3'-phosphoadenylylsulfate + L-3,4-dihydroxyphenylalanine -> adenosine 3',5'-bisphosphate + ? [Sakakibara 1995, Duffel 2001]; 3'-phosphoadenylylsulfate + L-tyrosine -> adenosine 3',5'-bisphosphate + L-tyrosyl O4-sulfate [Sakakibara 1995]; 3'-phosphoadenylyl sulfate + a phenol <=> adenosine 3',5'-bisphosphate + an aryl sulfate (product: the alpha-enzyme form catalyzes only the reverse reaction) [Yang 1996]; 3'-phosphoadenylylsulfate + 2-naphthol <=> adenosine 3',5'-bisphosphate + 2-naphthyl sulfate [Yang 1996, Yang 1998, Marshall 2000]; 3'-phosphoadenylylsulfate + 4-nitrophenol <=> adenosine 3',5'-bisphosphate + 4-nitrophenyl sulfate [Yang 1996, Yang 1998, Marshall 2000, Lin 2000]; substrate specificity [Marshall 2000]; the liver aryl sulfotransferase IV has a very broad substrate range [Marshall 2000]; adenosine 2',3'-cyclic phosphate 5'-phosphate + 4-nitrophenyl sulfate -> adenosine 2',3'-cyclic phosphate 5'-phosphate 5'-sulfate + 4-nitrophenol (sulfation at 5'-position) [Lin 2000]; adenosine 2',5'-bisphosphate + 4-nitrophenyl sulfate -> adenosine 2'-phosphate 5'-phosphate 5'-sulfate + 4-nitrophenol (sulfation at 5'-position) [Lin 2000]; AMP + 4-nitrophenyl sulfate -> adenosine 5'-phosphate 5'-sulfate + 4-nitrophenol (sulfation at 5'-position) [Lin 2000]; 3'-phosphoadenylylsulfate + 2-amino-4'-hydroxy-1-methyl-6-phenylimidazo[4,5-b]pyridine -> adenosine 3',5'-bisphosphate + ? (ST1A1) [Honma 2001]; 3'-phosphoadenylylsulfate + 3,4-dihydroxyphenylacetate -> adenosine 3',5'-bisphosphate + ? (ST1A1) [Honma 2001]; 3'-phosphoadenylylsulfate + 3-hydroxybenzo[a]pyrene -> adenosine 3',5'-bisphosphate + benzo[a]pyrene 3-sulfate (ST1A1) [Honma 2001]; 3'-phosphoadenylylsulfate + 4-hydroxy-3-methoxyphenylglycol -> adenosine 3',5'-bisphosphate + ? (ST1A1) [Honma 2001]; 3'-phosphoadenylylsulfate + 4-methylumbelliferone -> adenosine 3',5'-bisphosphate + ? (ST1A1) [Honma 2001]; 3'-phosphoadenylylsulfate + 4-nitrophenol -> adenosine 3',5'-bisphosphate + 4-nitrophenyl sulfate (ST1A1) [Honma 2001]
Substrates and products in Rattus norvegicus: 3'-phosphoadenylylsulfate + 5,7-dihydroxyflavanone -> adenosine 3',5'-bisphosphate + ? (ST1A1) [Honma 2001]; 3'-phosphoadenylylsulfate + 5-(hydroxyphenyl)-5-(p-tolyl)-hydantoin -> adenosine 3',5'-bisphosphate + ? (ST1A1) [Honma 2001]; 3'-phosphoadenylylsulfate + 5-hydroxyindole -> adenosine 3',5'-bisphosphate + 5-indoxyl sulfate (ST1A1) [Honma 2001]; 3'-phosphoadenylylsulfate + 5-hydroxytryptophol -> adenosine 3',5'-bisphosphate + ? (ST1A1) [Honma 2001]; 3'-phosphoadenylylsulfate + 6-hydroxymelatonin -> adenosine 3',5'-bisphosphate + melatonin 6-sulfate (ST1A1) [Honma 2001]; 3'-phosphoadenylylsulfate + beta-estradiol -> adenosine 3',5'-bisphosphate + ? (ST1A1) [Honma 2001]; 3'-phosphoadenylylsulfate + dopamine -> adenosine 3',5'-bisphosphate + ? (ST1A1) [Honma 2001]; 3'-phosphoadenylylsulfate + epinephrine -> adenosine 3',5'-bisphosphate + epinephrine sulfate (ST1A1) [Honma 2001]; 3'-phosphoadenylylsulfate + harmol -> adenosine 3',5'-bisphosphate + harmol sulfate (ST1A1) [Honma 2001]; 3'-phosphoadenylylsulfate + minoxidil -> adenosine 3',5'-bisphosphate + minoxidil sulfate (ST1A1) [Honma 2001]; 3'-phosphoadenylylsulfate + naringenin -> adenosine 3',5'-bisphosphate + ? (ST1A1) [Honma 2001]; 3'-phosphoadenylylsulfate + norepinephrine -> adenosine 3',5'-bisphosphate + norepinephrine sulfate (ST1A1) [Honma 2001]; 3'-phosphoadenylylsulfate + normetanephrine -> adenosine 3',5'-bisphosphate + ? (ST1A1) [Honma 2001]; 3'-phosphoadenylylsulfate + phentolamine -> adenosine 3',5'-bisphosphate + phentolamine sulfate (ST1A1) [Honma 2001]; 3'-phosphoadenylylsulfate + sakuranetin -> adenosine 3',5'-bisphosphate + ? (ST1A1) [Honma 2001]; 3'-phosphoadenylylsulfate + salicylamide -> adenosine 3',5'-bisphosphate + 2-sulfooxybenzamide (ST1A1) [Honma 2001]; 3'-phosphoadenylylsulfate + serotonin -> adenosine 3',5'-bisphosphate + ? (ST1A1) [Honma 2001]; 3'-phosphoadenylylsulfate + troglitazone -> adenosine 3',5'-bisphosphate + troglitazone sulfate (ST1A1) [Honma 2001]; 3'-phosphoadenylylsulfate + tyramine -> adenosine 3',5'-bisphosphate + tyramine O-sulfate (ST1A1) [Honma 2001]; 3'-phosphoadenylylsulfate + umbelliferone -> adenosine 3',5'-bisphosphate + ? (ST1A1) [Honma 2001]; no activity with 5-hydroxyindole acetic acid [Honma 2001]; 3'-phosphoadenylyl sulfate + 2,6-dichloro-4-nitrophenol -> adenosine 3',5'-bisphosphate + 2,6-dichloro-4-nitrophenyl sulfate (low activity, inhibitory) [Duffel 2001]; 3'-phosphoadenylyl sulfate + a phenol <=> adenosine 3',5'-bisphosphate + an aryl sulfate [Duffel 2001]
Substrates and products in Rattus norvegicus: 3'-phosphoadenylyl sulfate + pentachlorophenol -> adenosine 3',5'-bisphosphate + pentachlorophenyl sulfate (low activity, inhibitory) [Duffel 2001]; 3'-phosphoadenylylsulfate + 1-naphthol -> adenosine 3',5'-bisphosphate + 1-naphthyl sulfate (SULT1C2 and SULT1C2A: no activity) [Duffel 2001]; 3'-phosphoadenylylsulfate + 2-naphthol -> adenosine 3',5'-bisphosphate + 2-naphthyl sulfate (ST1A1 or AST IV) [Duffel 2001]; 3'-phosphoadenylylsulfate + 2-naphthol -> adenosine 3',5'-bisphosphate + 2-naphthyl sulfate (no activity with ST1B1) [Duffel 2001]; 3'-phosphoadenylylsulfate + 3,3',5'-triiodo-L-thyronine -> adenosine 3',5'-bisphosphate + ? [Duffel 2001]; 3'-phosphoadenylylsulfate + 4-nitrophenol -> adenosine 3',5'-bisphosphate + 4-nitrophenyl sulfate (SULT1C2A) [Duffel 2001]; 3'-phosphoadenylylsulfate + 4-nitrophenol -> adenosine 3',5'-bisphosphate + 4-nitrophenyl sulfate (ST1C1) [Duffel 2001]; 3'-phosphoadenylylsulfate + 4-nitrophenol -> adenosine 3',5'-bisphosphate + 4-nitrophenyl sulfate (SULT1C2) [Duffel 2001]; 3'-phosphoadenylylsulfate + 6-hydroxymelatonin -> adenosine 3',5'-bisphosphate + melatonin 6-sulfate [Duffel 2001]; 3'-phosphoadenylylsulfate + acetaminophen -> adenosine 3',5'-bisphosphate + ? (SULT1C2 and SULT1C2A: no activity) [Duffel 2001]; 3'-phosphoadenylylsulfate + beta-estradiol -> adenosine 3',5'-bisphosphate + ? (SULT1C2 and SULT1C2A: no activity) [Duffel 2001]; 3'-phosphoadenylylsulfate + dopamine -> adenosine 3',5'-bisphosphate + ? (ST1A1: no activity) [Duffel 2001]; 3'-phosphoadenylylsulfate + dopamine -> adenosine 3',5'-bisphosphate + ? (ST1B1) [Duffel 2001]; 3'-phosphoadenylylsulfate + dopamine -> adenosine 3',5'-bisphosphate + ? (SULT1C2 and SULT1C2A: no activity) [Duffel 2001]; 3'-phosphoadenylylsulfate + epinephrine -> adenosine 3',5'-bisphosphate + epinephrine sulfate [Duffel 2001]; 3'-phosphoadenylylsulfate + harmol -> adenosine 3',5'-bisphosphate + harmol sulfate [Duffel 2001]; 3'-phosphoadenylylsulfate + minoxidil -> adenosine 3',5'-bisphosphate + minoxidil sulfate [Duffel 2001]; 3'-phosphoadenylylsulfate + serotonin -> adenosine 3',5'-bisphosphate + ? [Duffel 2001]; no activity with dehydroepiandrosterone [Duffel 2001]; different enzyme forms show overlapping substrate specificities, overview [Duffel 2001]; 3'-phosphoadenylyl sulfate + 2-naphthol <=> adenosine 3',5'-bisphosphate + 2-naphthyl sulfate [Purchartova 2013]; 3'-phosphoadenylyl sulfate + 4-nitrophenol <=> adenosine 3',5'-bisphosphate + 4-nitrophenyl sulfate [Purchartova 2013]
Substrates and products in Rattus norvegicus: silybin A is completely resistant to the sulfation reaction [Purchartova 2013]; 3'-phosphoadenylyl sulfate + 7-hydroxycoumarin -> adenosine 3',5'-bisphosphate + 7-hydroxycoumarin sulfate [Dammanahalli 2012]; 3'-phosphoadenylyl sulfate + 4-methylumbelliferone -> adenosine 3',5'-bisphosphate + 4-methylumbelliferyl sulfate [Ro 2014]; 3'-phosphoadenylyl sulfate + quercetin -> adenosine 3',5'-bisphosphate + ? [Purchartova 2015]; 3'-phosphoadenylyl sulfate + taxifolin -> adenosine 3',5'-bisphosphate + taxifolin 3'-O-sulfate + quercetin 3'-O-sulfate [Purchartova 2015]; no activity with isoquercitrin and rutin [Purchartova 2015]; 3'-phosphoadenylyl sulfate + 4-nitrophenol -> adenosine 3',5'-bisphosphate + 4-nitrophenyl sulfate [Asai 2019]; 3'-phosphoadenylyl sulfate + pregnenolone -> adenosine 3',5'-bisphosphate + ? [Asai 2019]

References:
[Sekura 1981] Sekura, R.D.; Duffel, M.W.; Jakoby, W.B. Aryl sulfotransferases (1981), Methods Enzymol., 77, 197-206.
[Sekura 1979] Sekura, R.D.; Jakoby, W.B. Phenol sulfotransferases (1979), J. Biol. Chem., 254, 5658-5663.
[Seah 1994] Seah, V.M.Y.; Wong, K.P. 2,6-Dichloro-4-nitrophenol (DCNP), an alternate-substrate inhibitor of phenolsulfotransferase (1994), Biochem. Pharmacol., 47, 1743-1749.
[Rao 1991] Rao, S.I.; Duffel, M.W. Benzylic alcohols as stereospecific substrates and inhibitors for aryl sulfotransferase (1991), Chirality, 3, 104-111.
[Baranczyk-Kuzma 1981] Baranczyk-Kuzma, A.; Borchardt, R.T.; Schasteen, C.S.; Pinnick, C.L. Phenol sulfotransferases: purification and characterization of the rat brain enzyme (1981), Phenolsulfotransferase, Ment. Health Res. (Sandler, M. , Usdin, E. Eds. ) Macmillan, London, 55-73.
[Pennings 1976] Pennings, E.J.M.; Vrielink, R.; Wolters, W.L.; van Kempen, G.M.J. Inhibition of rat brain phenol sulphotransferase in vitro by noradrenaline and dopamine metabolites (1976), J. Neurochem., 27, 915-920.
[Foldes 1973] Foldes, A.; Meek, J.L. Rat brain phenolsulfotransferase: partial purification and some properties (1973), Biochim. Biophys. Acta, 327, 365-374.
[Sakakibara 1995] Sakakibara, Y.; Takami, Y.; Zwieb, C.; Nakayama, T.; Suiko, M.; Nakamima, H.; Liu, M.C. Purification, characterization, and molecular cloning of a novel rat liver dopa/tyrosine sulfotransferase (1995), J. Biol. Chem., 270, 30470-30478.
[Yang 1996] Yang, Y.S.; Marshall, A.D.; McPhie, P.; Guo, W.X.A.; Xie, X.; Chen, X.; Jakoby, W.B. Two phenol sulfotransferase species from one cDNA: nature of the differences (1996), Protein Expr. Purif., 8, 423-429.
[Hwang 1997] Hwang, S.R.; Palkovits, M.; Hook, V.Y. High level expression and characterization of recombinant human hippocampus phenol sulfotransferase: a novel phenol-sulfating form of phenol sulfotransferase (1997), Protein Expr. Purif., 11, 125-134.
[Yang 1998] Yang, Y.S.; Tsai, S.W.; Lin, E.S. Effects of 3'-phosphoadenosine 5'-phosphate on the activity and folding of phenol sulfotransferase (1998), Chem. Biol. Interact., 109, 129-135.
[Dajani 1998] Dajani, R.; Hood, A.M.; Coughtrie, M.W.H. A single amino acid, Glu146, governs the substrate specificity of a human dopamine sulfotransferase, SULT1A3 (1998), Mol. Pharmacol., 54, 942-948.
[Dajani 1999a] Dajani, R.; Sharp, S.; Graham, S.; Bethell, S.S.; Cooke, R.M.; Jamieson, D.J.; Coughtrie, M.W. Kinetic properties of human dopamine sulfotransferase (SULT1A3) expressed in prokaryotic and eukaryotic systems: comparison with the recombinant enzyme purified from Escherichia coli (1999), Protein Expr. Purif., 16, 11-18.
[Dajani 1999b] Dajani, R.; Cleasby, A.; Neu, M.; Wonacott, A.J.; Jhoti, H.; Hood, A.M.; Modi, S.; Hersey, A.; Taskinen, J.; Cooke, R.M.; Manchee, G.R.; Coughtrie, M.W. X-ray crystal structure of human dopamine sulfotransferase, SULT1A3. Molecular modeling and quantitative structure-activity relationship analysis demonstrate a molecular basis for sulfotransferase substrate specificity (1999), J. Biol. Chem., 274, 37862-37868.
[Marshall 2000] Marshall, A.D.; McPhie, P.; Jakoby, W.B. Redox control of aryl sulfotransferase specificity (2000), Arch. Biochem. Biophys., 382, 95-104.
[Suiko 2000] Suiko, M.; Sakakibara, Y.; Liu, M.C. Sulfation of environmental estrogen-like chemicals by human cytosolic sulfotransferases (2000), Biochem. Biophys. Res. Commun., 267, 80-84.
[Lin 2000] Lin, E.S.; Yang, Y.S. Nucleotide binding and sulfation catalyzed by phenol sulfotransferase (2000), Biochem. Biophys. Res. Commun., 271, 818-822.
[Harris 2000] Harris, R.M.; Waring, R.H.; Kirk, C.J.; Hughes, P.J. Sulfation of 'estrogenic' alkylphenols and 17beta-estradiol by human platelet phenol sulfotransferases (2000), J. Biol. Chem., 275, 159-166.
[Dubin 2001] Dubin, R.L.; Hall, C.M.; Pileri, C.L.; Kudlacek, P.E.; Li, X.Y.; Yee, J.A.; Johnson, M.L.; Anderson, R.J. Thermostable (SULT1A1) and thermolabile (SULT1A3) phenol sulfotransferases in human osteosarcoma and osteoblast cells (2001), Bone, 28, 617-624.
[Li 2001] Li, X.; Clemens, D.L.; Cole, J.R.; Anderson, R.J. Characterization of human liver thermostable phenol sulfotransferase (SULT1A1) allozymes with 3,3',5-triiodothyronine as the substrate (2001), J. Endocrinol., 171, 525-532.
[Honma 2001] Honma, W.; Kamiyama, Y.; Yoshinari, K.; Sasano, H.; Shimada, M.; Nagata, K.; Yamazoe, Y. Enzymatic characterization and interspecies difference of phenol sulfotransferases, ST1A forms (2001), Drug Metab. Dispos., 29, 274-281.
[Tabrett 2003] Tabrett, C.A.; Coughtrie, M.W. Phenol sulfotransferase 1A1 activity in human liver: kinetic properties, interindividual variation and re-evaluation of the suitability of 4-nitrophenol as a probe substrate (2003), Biochem. Pharmacol., 66, 2089-2097.
[Duffel 2001] Duffel, M.W.; Marshall, A.D.; McPhie, P.; Sharma, V.; Jakoby, W.B. Enzymatic aspects of the phenol (aryl) sulfotransferases (2001), Drug Metab. Rev., 33, 369-395.
[Lu 2005] Lu, J.H.; Li, H.T.; Liu, M.C.; Zhang, J.P.; Li, M.; An, X.M.; Chang, W.R. Crystal structure of human sulfotransferase SULT1A3 in complex with dopamine and 3'-phosphoadenosine 5'-phosphate (2005), Biochem. Biophys. Res. Commun., 335, 417-423.
[Chen 2004] Chen, G. Histidine residues in human phenol sulfotransferases (2004), Biochem. Pharmacol., 67, 1355-1361.
[Sohlenius-Sternbeck 2004] Sohlenius-Sternbeck, A.K.; Orzechowski, A. Characterization of the rates of testosterone metabolism to various products and of glutathione transferase and sulfotransferase activities in rat intestine and comparison to the corresponding hepatic and renal drug-metabolizing enzymes (2004), Chem. Biol. Interact., 148, 49-56.
[Nakano 2004] Nakano, H.; Ogura, K.; Takahashi, E.; Harada, T.; Nishiyama, T.; Muro, K.; Hiratsuka, A.; Kadota, S.; Watabe, T. Regioselective monosulfation and disulfation of the phytoestrogens daidzein and genistein by human liver sulfotransferases (2004), Drug Metab. Pharmacokinet., 19, 216-226.
[Yeh 2004] Yeh, C.T.; Shih, P.H.; Yen, G.C. Synergistic effect of antioxidant phenolic acids on human phenolsulfotransferase activity (2004), J. Agric. Food Chem., 52, 4139-4143.
[Barnett 2004] Barnett, A.C.; Tsvetanov, S.; Gamage, N.; Martin, J.L.; Duggleby, R.G.; McManus, M.E. Active site mutations and substrate inhibition in human sulfotransferase 1A1 and 1A3 (2004), J. Biol. Chem., 279, 18799-18805.
[Novakova 2004] Novakova, S.; Van Dyck, S.; Glatz, Z.; Van Schepdael, A.; Hoogmartens, J. Study of enzyme kinetics of phenol sulfotransferase by electrophoretically mediated microanalysis (2004), J. Chromatogr. A, 1032, 319-326.
[Ebmeier 2004] Ebmeier, C.C.; Anderson, R.J. Human thyroid phenol sulfotransferase enzymes 1A1 and 1A3: activities in normal and diseased thyroid glands, and inhibition by thyroid hormones and phytoestrogens (2004), J. Clin. Endocrinol. Metab., 89, 5597-5605.
[Nishimuta 2005] Nishimuta, H.; Tsujimoto, M.; Ogura, K.; Hiratsuka, A.; Ohtani, H.; Sawada, Y. Inhibitory effects of various beverages on ritodrine sulfation by recombinant human sulfotransferase isoforms SULT1A1 and SULT1A3 (2005), Pharm. Res., 22, 1406-1410.
[Davies 2004] Davies, E.; Tsang, C.W.; Ghazali, A.R.; Harris, R.M.; Waring, R.H. Effects of culture with TNF-alpha, TGF-beta and insulin on sulphotransferase (SULT 1A1 and 1A3) activity in human colon and neuronal cell lines (2004), Toxicol. In Vitro, 18, 749-754.
[Yasuda 2007a] Yasuda, S.; Idell, S.; Liu, M.C. Generation and release of nitrotyrosine O-sulfate by HepG2 human hepatoma cells upon SIN-1 stimulation: identification of SULT1A3 as the enzyme responsible (2007), Biochem. J., 401, 497-503.
[Riches 2007] Riches, Z.; Bloomer, J.C.; Coughtrie, M.W. Comparison of 2-aminophenol and 4-nitrophenol as in vitro probe substrates for the major human hepatic sulfotransferase, SULT1A1, demonstrates improved selectivity with 2-aminophenol (2007), Biochem. Pharmacol., 74, 352-358.
[Itaeaho 2007] Itaeaho, K.; Alakurtti, S.; Yli-Kauhaluoma, J.; Taskinen, J.; Coughtrie, M.W.; Kostiainen, R. Regioselective sulfonation of dopamine by SULT1A3 in vitro provides a molecular explanation for the preponderance of dopamine-3-O-sulfate in human blood circulation (2007), Biochem. Pharmacol., 74, 504-510.
[Najmanovich 2007] Najmanovich, R.J.; Allali-Hassani, A.; Morris, R.J.; Dombrovsky, L.; Pan, P.W.; Vedadi, M.; Plotnikov, A.N.; Edwards, A.; Arrowsmith, C.; Thornton, J.M. Analysis of binding site similarity, small-molecule similarity and experimental binding profiles in the human cytosolic sulfotransferase family (2007), Bioinformatics, 23, e104-e109.
[Nishimuta 2007] Nishimuta, H.; Ohtani, H.; Tsujimoto, M.; Ogura, K.; Hiratsuka, A.; Sawada, Y. Inhibitory effects of various beverages on human recombinant sulfotransferase isoforms SULT1A1 and SULT1A3 (2007), Biopharm. Drug Dispos., 28, 491-500.
[Stakhiv 2006] Stakhiv, T.M.; Mesia-Vela, S.; Kauffman, F.C. Phase II antioxidant enzyme activities in brain of male and female ACI rats treated chronically with estradiol (2006), Brain Res., 1104, 80-91.
[Meng 2006] Meng, L.H.; Shankavaram, U.; Chen, C.; Agama, K.; Fu, H.Q.; Gonzalez, F.J.; Weinstein, J.; Pommier, Y. Activation of aminoflavone (NSC 686288) by a sulfotransferase is required for the antiproliferative effect of the drug and for induction of histone gamma-H2AX (2006), Cancer Res., 66, 9656-9664.
[Wang 2006a] Wang, L.Q.; Lehmler, H.J.; Robertson, L.W.; James, M.O. Polychlorobiphenylols are selective inhibitors of human phenol sulfotransferase 1A1 with 4-nitrophenol as a substrate (2006), Chem. Biol. Interact., 159, 235-246.
[King 2006] King, R.S.; Ghosh, A.A.; Wu, J. Inhibition of human phenol and estrogen sulfotransferase by certain non-steroidal anti-inflammatory agents (2006), Curr. Drug Metab., 7, 745-753.
[Ung 2007] Ung, D.; Nagar, S. Variable sulfation of dietary polyphenols by recombinant human sulfotransferase (SULT) 1A1 genetic variants and SULT1E1 (2007), Drug Metab. Dispos., 35, 740-746.
[Furimsky 2008] Furimsky, A.M.; Green, C.E.; Hunt Sharp, L.E.; Catz, P.; Adjei, A.A.; Parman, T.; Kapetanovic, I.M.; Weinshilboum, R.M.; Iyer, L.V. Effect of resveratrol on 17{beta}-estradiol sulfation by human hepatic and jejunal S9 and recombinant SULT1E1 (2008), Drug Metab. Dispos., 36, 129-136.
[Ohtake 2006] Ohtake, E.; Kakihara, F.; Matsumoto, N.; Ozawa, S.; Ohno, Y.; Hasegawa, S.; Suzuki, H.; Kubota, T. Frequency distribution of phenol sulfotransferase 1A1 activity in platelet cells from healthy Japanese subjects (2006), Eur. J. Pharm. Sci., 28, 272-277.
[Hempel 2007] Hempel, N.; Gamage, N.; Martin, J.L.; McManus, M.E. Human cytosolic sulfotransferase SULT1A1 (2007), Int. J. Biochem. Cell Biol., 39, 685-689.
[Meinl 2006] Meinl, W.; Pabel, U.; Osterloh-Quiroz, M.; Hengstler, J.G.; Glatt, H. Human sulphotransferases are involved in the activation of aristolochic acids and are expressed in renal target tissue (2006), Int. J. Cancer, 118, 1090-1097.
[Yasuda 2007b] Yasuda, S.; Liu, M.Y.; Suiko, M.; Sakakibara, Y.; Liu, M.C. Hydroxylated serotonin and dopamine as substrates and inhibitors for human cytosolic SULT1A3 (2007), J. Neurochem., 103, 2679-2689.
[Bian 2007] Bian, H.S.; Ngo, S.Y.; Tan, W.; Wong, C.H.; Boelsterli, U.A.; Tan, T.M. Induction of human sulfotransferase 1A3 (SULT1A3) by glucocorticoids (2007), Life Sci., 81, 1659-1667.
[Nagar 2006] Nagar, S.; Walther, S.; Blanchard, R.L. Sulfotransferase (SULT) 1A1 polymorphic variants *1, *2, and *3 are associated with altered enzymatic activity, cellular phenotype, and protein degradation (2006), Mol. Pharmacol., 69, 2084-2092.
[Nowell 2006] Nowell, S.; Falany, C.N. Pharmacogenetics of human cytosolic sulfotransferases (2006), Oncogene, 25, 1673-1678.
[Allali-Hassani 2007] Allali-Hassani, A.; Pan, P.W.; Dombrovski, L.; Najmanovich, R.; Tempel, W.; Dong, A.; Loppnau, P.; Martin, F.; Thonton, J.; Edwards, A.M.; Bochkarev, A.; Plotnikov, A.N.; Vedadi, M.; Arrowsmith, C.H. Structural and chemical profiling of the human cytosolic sulfotransferases (2007), PLoS Biol., 5, 1063-1078.
[Wang 2006b] Wang, M.; Ebmeier, C.C.; Olin, J.R.; Anderson, R.J. Sulfation of tibolone metabolites by human postmenopausal liver and small intestinal sulfotransferases (SULTs) (2006), Steroids, 71, 343-351.
[Yasuda 2007c] Yasuda, S.; Idell, S.; Fu, J.; Carter, G.; Snow, R.; Liu, M.C. Cigarette smoke toxicants as substrates and inhibitors for human cytosolic SULTs (2007), Toxicol. Appl. Pharmacol., 221, 13-20.
[Prusakiewicz 2007] Prusakiewicz, J.J.; Harville, H.M.; Zhang, Y.; Ackermann, C.; Voorman, R.L. Parabens inhibit human skin estrogen sulfotransferase activity: possible link to paraben estrogenic effects (2007), Toxicology, 232, 248-256.
[Murias 2008] Murias, M.; Miksits, M.; Aust, S.; Spatzenegger, M.; Thalhammer, T.; Szekeres, T.; Jaeger, W. Metabolism of resveratrol in breast cancer cell lines: Impact of sulfotransferase 1A1 expression on cell growth inhibition (2008), Cancer Lett., 261, 172-182.
[Senggunprai 2009] Senggunprai, L.; Yoshinari, K.; Yamazoe, Y. Inhibitory effects of kynurenic acid, a tryptophan metabolite, and its derivatives on cytosolic sulfotransferases (2009), Biochem. J., 422, 455-462.
[James 2008] James, M.O.; Sacco, J.C.; Faux, L.R. Effects of food natural products on the biotransformation of PCBs (2008), Environ. Toxicol. Pharmacol., 25, 211-217.
[Saruwatari 2008] Saruwatari, A.; Okamura, S.; Nakajima, Y.; Narukawa, Y.; Takeda, T.; Tamura, H. Pomegranate juice inhibits sulfoconjugation in Caco-2 human colon carcinoma cells (2008), J. Med. Food, 11, 623-628.
[Yeo 2010] Yeo, M.; Na, Y.M.; Kim, D.K.; Kim, Y.B.; Wang, H.J.; Lee, J.A.; Cheong, J.Y.; Lee, K.J.; Paik, Y.K.; Cho, S.W. The loss of phenol sulfotransferase 1 in hepatocellular carcinogenesis (2010), Proteomics, 10, 266-276.
[Lu 2010] Lu, L.Y.; Hsu, Y.C.; Yang, Y.S. Spectrofluorometric assay for monoamine-preferring phenol sulfotransferase (SULT1A3) (2010), Anal. Biochem., 404, 241-243.
[Purchartova 2013] Purchartova, K.; Engels, L.; Marhol, P.; Sulc, M.; Kuzma, M.; Slamova, K.; Elling, L.; Kren, V. Enzymatic preparation of silybin phase II metabolites: sulfation using aryl sulfotransferase from rat liver (2013), Appl. Microbiol. Biotechnol., 97, 10391-10398.
[Rohn 2012] Rohn, K.J.; Cook, I.T.; Leyh, T.S.; Kadlubar, S.A.; Falany, C.N. Potent inhibition of human sulfotransferase 1A1 by 17alpha-ethinylestradiol: role of 3-phosphoadenosine 5-phosphosulfate binding and structural rearrangements in regulating inhibition and activity (2012), Drug Metab. Dispos., 40, 1588-1595.
[Dammanahalli 2012] Dammanahalli, J.K.; Duffel, M.W. Oxidative modification of rat sulfotransferase 1A1 activity in hepatic tissue slices correlates with effects on the purified enzyme (2012), Drug Metab. Dispos., 40, 298-303.
[Berger 2011] Berger, I.; Guttman, C.; Amar, D.; Zarivach, R.; Aharoni, A. The molecular basis for the broad substrate specificity of human sulfotransferase 1A1 (2011), PLoS ONE, 6, e26794.
[Yoshinari 2011] Yoshinari, K.; Sakamoto, M.; Senggunprai, L.; Yamazoe, Y. Clioquinol is sulfated by human jejunum cytosol and SULT1A3, a human-specific dopamine sulfotransferase (2011), Toxicol. Lett., 206, 229-233.
[Yu 2010] Yu, X.; Dhakal, I.B.; Beggs, M.; Edavana, V.K.; Williams, S.; Zhang, X.; Mercer, K.; Ning, B.; Lang, N.P.; Kadlubar, F.F.; Kadlubar, S. Functional genetic variants in the 3-untranslated region of sulfotransferase isoform 1A1 (SULT1A1) and their effect on enzymatic activity (2010), Toxicol. Sci., 118, 391-403.
[Wang 2016] Wang, T.; Cook, I.; Leyh, T.S. Isozyme specific allosteric regulation of human sulfotransferase 1A1 (2016), Biochemistry, 55, 4036-4046.
[Ro 2014] Ro, J.; Kim, H.; Shim, B.; Kim, I.; Kim, J.; Kim, H.; Cho, J.; Khadka, P.; Yun, G.; Park, K.; Park, Y.; Lee, K.; HanI, J.; Lee, J. In vitro metabolic modulation of aryl sulfotransferases by pharmaceutical excipients (2014), Bull. Korean Chem. Soc., 35, 2577-2580.
[Purchartova 2015] Purchartova, K.; Valentova, K.; Pelantova, H.; Marhol, P.; Cvacka, J.; Havlicek, L.; Krenkova, A.; Vavrikova, E.; Biedermann, D.; Chambers, C.; Kren, V. Prokaryotic and eukaryotic aryl sulfotransferases: sulfation of quercetin and its derivatives (2015), ChemCatChem, 7, 3152-3162.
[Zhang 2016] Zhang, L.; Kurogi, K.; Liu, M.; Schnapp, A.; Williams, F.; Sakakibara, Y.; Suiko, M.; Liu, M. Sulfation of benzyl alcohol by the human cytosolic sulfotransferases (SULTs): A systematic analysis (2016), J. Appl. Toxicol., 36, 1090-1094.
[Bairam 2018] Bairam, A.F.; Rasool, M.I.; Alherz, F.A.; Abunnaja, M.S.; El Daibani, A.A.; Kurogi, K.; Liu, M.C. Effects of human SULT1A3/SULT1A4 genetic polymorphisms on the sulfation of acetaminophen and opioid drugs by the cytosolic sulfotransferase SULT1A3 (2018), Arch. Biochem. Biophys., 648, 44-52 .
[Chevereau 2017] Chevereau, M.; Glatt, H.; Zalko, D.; Cravedi, J.P.; Audebert, M. Role of human sulfotransferase 1A1 and N-acetyltransferase 2 in the metabolic activation of 16 heterocyclic amines and related heterocyclics to genotoxicants in recombinant V79 cells (2017), Arch. Toxicol., 91, 3175-3184 .
[Tibbs 2016] Tibbs, Z.; Falany, C. An engineered heterodimeric model to investigate SULT1B1 dependence on intersubunit communication (2016), Biochem. Pharmacol., 115, 123-133 .
[Yamamoto 2016] Yamamoto, A.; Kurogi, K.; Schiefer, I.T.; Liu, M.Y.; Sakakibara, Y.; Suiko, M.; Liu, M.C. Human cytosolic sulfotransferase SULT1A3 mediates the sulfation of dextrorphan (2016), Biol. Pharm. Bull., 39, 1432-1436 .
[Idris 2020] Idris, M.; Mitchell, D.J.; Gordon, R.; Sidharthan, N.P.; Butcher, N.J.; Minchin, R.F. Interaction of the brain-selective sulfotransferase SULT4A1 with other cytosolic sulfotransferases effects on protein expression and function (2020), Drug Metab. Dispos., 48, 337-344 .
[Shimohira 2017] Shimohira, T.; Kurogi, K.; Hashiguchi, T.; Liu, M.C.; Suiko, M.; Sakakibara, Y. Regioselective production of sulfated polyphenols using human cytosolic sulfotransferase-expressing Escherichia coli cells (2017), J. Biosci. Bioeng., 124, 84-90 .
[Jia 2016] Jia, C.; Luo, L.; Kurogi, K.; Yu, J.; Zhou, C.; Liu, M.-C. Identification of the human SULT enzymes involved in the metabolism of rotigotine (2016), J. Clin. Pharmacol., 56, 754-760 .
[Asai 2019] Asai, Y.; Sakakibara, Y.; Kondo, M.; Nadai, M.; Katoh, M. Expression and activities of sulfotransferase in rat brain (2019), Xenobiotica, 49, 270-275 .